Triheptanoin (JAN/USAN)
KEGG drug D11465
Also called: Dojolvi (TN)

## Properties
  Formula: C24H44O6
  Exact mass: 428.3138
  Mol weight: 428.60

## Efficacy
  Supplement (fatty acid)

## Classification
  Anatomical Therapeutic Chemical (ATC) classification > A ALIMENTARY TRACT AND METABOLISM > A16 OTHER ALIMENTARY TRACT AND METABOLISM PRODUCTS > A16A OTHER ALIMENTARY TRACT AND METABOLISM PRODUCTS > A16AX Various alimentary tract and metabolism products > A16AX17 Triheptanoin
  USP drug classification > Genetic, Enzyme, or Protein Disorder: Replacement, Modifiers, Treatment > Triheptanoin
  Therapeutic category of drugs in Japan > 3  Agents affecting metabolism > 39  Other agents affecting metabolism > 399  Miscellaneous > 3999  Others
  New drug approvals in the USA [br08319.html] > New molecular entities and new therapeutic biological products
  New drug approvals in the USA, Europe and Japan [br08328.html] > Approval dates by FDA, EMA and PMDA
  Pharmacogenomic biomarkers [br08341.html] > Germline mutations in genetic disorder treatments

## Comment
  Fatty acid supplement
  Medium-chain triglyceride
  Treatment of long-chain fatty acid disorders and glucose transporter type 1 deficiency syndrome
  Therapeutic category: 3999
  ATC code: A16AX17
  Product: D11465<US>

## Cross-references
  CAS: 620-67-7
  PubChem: 384585441
